Operon: xtpA
Organism: Escherichia coli K-12 MG1655
Source: RegulonDB 14.5
Location: 345252-345434, forward strand
Promoter sequences: the transcription start is the capital letter

Genes in order:
1. xtpA (b4845): putative transcriptional regulator XtpA

Transcription units:
- xtpA, from promoter xtpAp (sigma70), start 0 from xtpA, sequence atgcagatgttttgtgaatgtgttggttgacattcatatgaaaaaaatcataattccatcAtgtttgtgtggggtcttttc. Unrated evidence, PMID 35081614.
